DAP3: innate immunity interactions
Curated in InnateDB. Organism: Homo sapiens.

FADD interacts with DAP3 (physical association). coimmunoprecipitation, kidney cell line, PMID 15302871; affinity chromatography technology, PMID 11376335
ZNF707 interacts with DAP3 (physical association). anti tag coimmunoprecipitation, epithelial cell, embryonic kidney cell line, PMID 26186194